EC 7.1.1.9: cytochrome-c oxidase (BRENDA) (part 10 of 16)

Localisation (continued):
- mitochondrion; further papers [Devi 2009, Nuskova 2010, Vaz 2010, Wishkerman 2011, Leavesley 2010, Kim 2012, Luo 2017, Kovarova 2016, Ramzan 2017, Tarasenko 2017, Radin 2015, Petrosillo 2013, Zsengeller 2016, Osuda 2016, Zuo 2013, Gaviraghi 2019, Shinzawa-Itoh 2019, Schaefer 2018]
- mitochondrion (in intact mitochondria, CO binds to two heme proteins, CytcO and flavohemoglobin yHb. yHb resides in the intermembrane space. In vesicles of the inner mitochondrial membranes the only CO-binding protein is CytcO); Saccharomyces cerevisiae [Bjoerck 2017]
- mitochondrion (intermembrane space); Saccharomyces cerevisiae [Rigby 2007]
- mitoplast; Rattus norvegicus [Ramzan 2017]
- nucleus; Drosophila melanogaster [Ren 2010]
- plasma membrane; Bacillus subtilis [Henning 1995]
- plasma membrane (ICM); Synechocystis sp. [Bernroitner 2009]
- thylakoid (cyanobacteria); Synechococcus elongatus PCC 7942 = FACHB-805, Trichormus variabilis, Synechocystis sp., Leptolyngbya boryana [Peschek 1988]

Source tissue:
- 1321N cell; Homo sapiens [Hargreaves 2007]
- HeLa-20 cell; Homo sapiens [Campian 2007]
- cortex; Rattus norvegicus [Luques 2007, Jung 2007]
- in C1 cells, C2 cells and C3 cells steady state level of complex I is significantly reduced due to a defective assembly of complex IV. Also present in 4A cells; Mus musculus [Li 2007]
- in the central auditory system cytochrome oxidase activity increases in the granular cell layer of dorsal cochlear nucleus, trapezoid body nucleus, intermediate lateral lemniscus, central and external inferior colliculus, and pyramidal cell layer of primary auditory cortex of Relnrl-Orl (reeler) mutant mice, whereas activity decreases in the superficial molecular layer of dorsal cochlear nucleus as well as in the medioventral periolivary nucleus; Mus musculus [Hayzoun 2007]
- infection of plants with the pathogenic bacterium Pseudomonas syringae pv. tomato induces COX19 gene expression; Arabidopsis thaliana [Attallah 2007]
- neuronal-glial culture; Rattus norvegicus [Jekabsone 2007]
- striatum; Rattus norvegicus, Mus musculus [Victor 2007, Jones 2008]
- striatum and cortex; Rattus norvegicus [Streck 2007]
- 143B cell; Homo sapiens [Li 2007]
- A-9 cell; Mus musculus [Li 2007]
- anther (highly stained in AtCOX19-1::GUS plants); Arabidopsis thaliana [Attallah 2007]
- brain; Ovis aries, Rattus norvegicus, Mus musculus, Sus scrofa [Alleyne 1999, Dua 2004, Victor 2007, Streck 2007, Luques 2007, Katyare 2008, Jung 2007, Hayzoun 2007, Racay 2008, Ammari 2008, Cannino 2009, Kovarova 2016, Petrosillo 2013, Kalpage 2019]
- brain cortex; Rattus norvegicus [Huettemann 2008]
- C2C12 cell; Mus musculus [Vijayasarathy 2003]
- cardiomyocyte; Rattus norvegicus [Zuo 2013]
- cerebellum; Rattus norvegicus [Streck 2007, Jung 2007]
- cerebral cortex; Rattus norvegicus [Victor 2007]
- cerebral cortex (frontal cortex and posterior cortex); Rattus norvegicus [Ammari 2008]
- cerebral cortex (regular alternation of areas with high and low levels of activity of the respiratory enzyme CO in layers III, IV, and VI of field 17 and in layers IV and VII of field 18 of the cerebral cortex); Felis catus [Merkuleva 2007]
- diaphragm; Sus scrofa [Bombelka 1986, Kadenbach 1986]
- embryo; Mus musculus, Rattus norvegicus [Takahashi 2002, Norman 2007]
- embryonic kidney; Homo sapiens [Unitt 2010]
- fibroblast; Homo sapiens, Bos taurus, Mus musculus [Murray 2007, Fontanesi 2008, Kovarova 2016]
- filament (from ammonia-grown cultures); Leptolyngbya foveolarum [Häfele 1989]
- germ; Triticum aestivum [Peiffer 1990]
- globus pallidus; Macaca fascicularis [Meissner 2007]
- gonad; Mytilus edulis [Breton 2009]
- H2.35 cell; Mus musculus [Samavati 2008]
- heart; Mammalia, Bos taurus, Rattus norvegicus, Sus scrofa, Homo sapiens, Bacillus sp. PS3, Squalus acanthias, Sphyrna lewini, Rhizoprionodon terraenovae, Mus musculus [Capaldi 1983, Íblad 1989, Scott 1989a, Sarti 1989, Naqui 1988, Bombelka 1986, Einarsdottir 1984, Martin 1988, Rich 1988, Yewey 1988, Sinjorgo 1987a, Sinjorgo 1987b, Kadenbach 1986, Casey 1986, Sone 1982, Wilson 1980, Steffens 1976, Schagger 1995, Lee 1995, Holm 1996, Sharpe 1998, Jeannine Lincoln 2003, Cooper 2003, Kornblatt 2003, Francia 2007]
- heart; further papers [Mason 2006, Victor 2007, Yu 2008, Vygodina 2007, Pilet 2007, Murray 2007, White 2007, Borutaite 2007, Johnson 2008, Helling 2008, Kaplan 2007, Ramzan 2010, Luo 2017, Kovarova 2016, Ramzan 2017, Osuda 2016, Kaur 2019, Shinzawa-Itoh 2019]
- heart (thyroid hormone T3 has no effect on COX Vb expression); Rattus norvegicus [Sheehan 2004]
- heart ventricle; Mus musculus [Iheagwara 2007]
- HeLa-80 cell (cells proliferate under 80% O2. Under both 20% and 80% O2, mitochondrial reactive oxygen species production is 2fold less in HeLa-80 cells than in wild-type HeLa cells, related to a 2fold higher cytochrome-c oxidase activity. Elevated enzyme activity is associated with a 2fold increase in the regulatory subunit Vb. Treatment with siRNA against subunit Vb lowers its expression, increases mitochondrial generation of reactive oxygen species, decreases enzyme activity by 60-80% and diminishes viability under 80% O2); Homo sapiens [Campian 2007]
- HeLa-80 cell (elevated COX activity in the oxygen-tolerant HeLa-80 cells, associated with a more than 2fold increase in the regulatory subunit COX Vb, whereas expression levels of other subunits are very close to wild-type HeLa-20 cells); Homo sapiens [Campian 2007]
- HEPA 1-6 cell; Mus musculus [Chowanadisai 2010]
- hepatocyte; Mus musculus, Bos taurus [Samavati 2008, Chowanadisai 2010]
- hippocampus; Rattus norvegicus [Victor 2007, Streck 2007, Luques 2007, Racay 2008, Ammari 2008]
- HOG cell; Homo sapiens [Napoli 2007]
- kidney; Bos taurus, Sus scrofa, Rattus norvegicus, Homo sapiens [Sinjorgo 1987a, Kadenbach 1986, Victor 2007, Murray 2007, Ramzan 2010, Zsengeller 2016]
- leaf (expression in leaves is only observed when cuts are produced, suggesting an induction by wounding); Arabidopsis thaliana [Attallah 2007]
- lens; Mus musculus [Barnett 2008]
- liver; Rattus norvegicus, Sus scrofa, Bos taurus, Ovis aries, Mus musculus [Bombelka 1986, Sinjorgo 1987a, Kadenbach 1986, Merle 1982, Rascati 1979, Höchli 1978, Schagger 1995, Alleyne 1999, Kako 2004, Lee 2005, Victor 2007, Parihar 2008, Johnson 2008, Ramzan 2010, Nuskova 2010, Kovarova 2016]
- liver (comparison of enzyme activities in liver of arctic and temperate teleosts. Antioxidant enzyme activities may not be enhanced as part of adaptation in arctic fishes, at least not in the liver); Myoxocephalus quadricornis, Lycodes mucosus, Myoxocephalus octodecemspinosus, Zoarces americanus [Speers-Roesch 2005]
- liver (thyroid hormone T3 induces concomitant increase in the protein and mRNA expression of nuclear-encoded subunit COX Vb and produces a significant increase in COX III mRNA); Rattus norvegicus [Sheehan 2004]
- longissimus lumborum (comparison of cytochrome c oxidase activity, instrumental and visual colour, metmyoglobin-reducing activity, and total reducing activity in different types of muscle); Bos taurus [Seyfert 2006]
- macrophage; Mus musculus [Vijayasarathy 2003]
- meristem; Arabidopsis thaliana [Radin 2015]
- monocyte; Mus musculus [Vijayasarathy 2003]
- muscle; Mus musculus [Bera 2009, Kovarova 2016]
- muscle (flight muscle); Aedes aegypti [Gaviraghi 2019]
- muscle (psoas major, longissimus lumborum, superficial semimembranosus, deep semimembranosus, and semitendinosus muscle, comparison of cytochrome c oxidase activity, instrumental and visual colour, metmyoglobin-reducing activity, and total reducing activity); Bos taurus [Seyfert 2006]
- muscle (thoracic flight muscle); Drosophila melanogaster [Ren 2010]
- myocardium; Mus musculus [Iheagwara 2007]
- N-27 cell; Rattus norvegicus [Leavesley 2010]
- neuron; Rattus norvegicus [Norman 2007, Jekabsone 2007, Vaz 2010]
- NSC-34 cell; Mus musculus [Arciello 2010]
- oligodendrocyte; Homo sapiens [Napoli 2007]
- osteosarcoma cell; Homo sapiens [Li 2007]
- PC-12 cell; Rattus norvegicus [Jones 2008]
- PC-12 cell (adrenal pheochromocytoma); Rattus norvegicus [Vijayasarathy 2003]
- prefrontal cortex; Rattus norvegicus [Streck 2007]
- promastigote; Leishmania donovani [Luque-Ortega 2007]
- psoas major (comparison of cytochrome c oxidase activity, instrumental and visual colour, metmyoglobin-reducing activity, and total reducing activity in different types of muscle); Bos taurus [Seyfert 2006]
- RAW-264.7 cell; Mus musculus [Zuckerbraun 2007]
- root; Ipomoea batatas, Arabidopsis thaliana [Maeshima 1987, Maeshima 1978, Radin 2015]
- root (highly stained in AtCOX19-1::GUS plants. Activity in roots is already evident at very early stages of development (1-2 days after imbibition), but not in embryos at late stages of embryogenesis and is higher in the root meristem, the vascular cylinder and nascent secondary roots); Arabidopsis thaliana [Attallah 2007]
- sarcoma cell; Mus musculus [Bera 2009]
- semimembranosus (superficial and deep semimembranosus, comparison of cytochrome c oxidase activity, instrumental and visual colour, metmyoglobin-reducing activity, and total reducing activity in different types of muscle); Bos taurus [Seyfert 2006]
- semitendinosus (comparison of cytochrome c oxidase activity, instrumental and visual colour, metmyoglobin-reducing activity, and total reducing activity in different types of muscle); Bos taurus [Seyfert 2006]
- shoot; Arabidopsis thaliana [Radin 2015]
- skeletal muscle; Bos taurus, Sphyrna lewini, Carcharhinus limbatus, Rhizoprionodon terraenovae, Carcharhinus acronotus, Rattus norvegicus, Penaeus monodon, Penaeus setiferus, Penaeus vannamei, Penaeus japonicus, Panulirus japonicus, Penaeus aztecus, Penaeus brasiliensis, Penaeus brevirostris, Penaeus californiensis, Penaeus notialis, Penaeus chinensis, Penaeus indicus, Penaeus merguiensis, Penaeus stylirostris, Penaeus semisulcatus, Penaeus latisulcatus, Metapenaeus ensis, Metapenaeus affinis, Metapenaeus sp., Parapenaeus longirostris, Parapenaeus fissuroides, Pleoticus muelleri, Solenocera agassizii, Solenocera crassicornis, Solenocera koelbeli [Sinjorgo 1987a, Holm 1996, Victor 2007, Calo-Mata 2009]
- skeletal muscle fiber; Homo sapiens [Durham 2007]
- T-cell; Mus musculus [Tarasenko 2017]
- Tet-iNOS-293 cell; Homo sapiens [Unitt 2010]
- Tet-iNOS-293 cell (tetracycline-inducible cell line derived from Flp-InTM TRExTM-293 cells (Invitrogen), stably expressing human nitric oxide synthase); Homo sapiens [Palacios-Callender 2007]
- vascular tissue; Arabidopsis thaliana [Radin 2015]

References:
[Maeshima 1987] Maeshima, M.; Hattori, T.; Asahi, T. Purification of complexes II and IV from plant mitochondria (1987), Methods Enzymol., 148, 491-501.
[Capaldi 1983] Capaldi, R.A.; Malatesta, F.; Darley-Usmar, V.M. Structure of cytochrome c oxidase (1983), Biochim. Biophys. Acta, 726, 135-148.
[Peiffer 1990] Peiffer, W.E.; Ingle, R.T.; Ferguson-Miller, S. Structurally unique plant cytochrome c oxidase isolated from wheat germ, a rich source of plant mitochondrial enzymes (1990), Biochemistry, 29, 8696-8701.
[Íblad 1989] Íblad, M.; Selin, E.; Malmström, B.; Strid, L.; Aasa, R.; Malmström, B.G. Analytical characterization of cytochrome oxidase preparations with regard to metal and phospholipid contents, peptide composition and catalytic activity (1989), Biochim. Biophys. Acta, 975, 267-270.
[Häfele 1989] Häfele, U.; Scherer, S.; Böger, P. Cytochrome c oxidase of the cyanobacterium Phormidium foveolarum (1989), Z. Naturforsch. C, 44, 378-383.
[Scott 1989a] Scott, R.A. X-ray absorption spectroscopic investigations of cytochrome c oxidase structure and function (1989), Annu. Rev. Biophys. Biophys. Chem., 18, 137-158.
[Peschek 1988] Peschek, G.A.; Molitor, V.; Trnka, M.; Wastyn, M.; Erber, W. Characterization of cytochrome-c oxidase in isolated and purified plasma and thylakoid membranes from cyanobacteria (1988), Methods Enzymol., 167, 437-449.
[Sarti 1989] Sarti, P.; Antonini, G.; Malatesta, F.; Vallone, B.; Villaschi, S.; Brunori, M.; Hider, R.C.; Hamed, K. Reconstitution of cytochrome c oxidase in phospholipid vesicles containing polyvinylic polymers (1989), Biochem. J., 257, 783-787.
[Naqui 1988] Naqui, A.; Powers, L.; Lundeen, M.; Constantinescu, A.; Chance, B. On the environment of zinc in beef heart cytochrome c oxidase: an x-ray absorption study (1988), J. Biol. Chem., 263, 12342-12345.
[Bombelka 1986] Bombelka, E.; Richter, F.W.; Stroh, A.; Kadenbach, B. Analysis of the Cu, Fe, and Zn contents in cytochrome C oxidases from different species and tissues by proton-induced X-ray emission (PIXE) (1986), Biochem. Biophys. Res. Commun., 140, 1007-1014.
[Einarsdottir 1984] Einarsdottir, O.; Caughey, W.S. Zinc is a constituent of bovine heart cytochrome c oxidase preparations (1984), Biochem. Biophys. Res. Commun., 124, 836-842.
[Martin 1988] Martin, C.T.; Scholes, C.P.; Chan, S.I. On the nature of cysteine coordination to CuA in cytochrome c oxidase (1988), J. Biol. Chem., 263, 8420-8429.
[Rich 1988] Rich, P.R.; West, I.C.; Mitchell, P. The location of CuA in mammalian cytochrome c oxidase (1988), FEBS Lett., 233, 25-30.
[Yewey 1988] Yewey, G.L.; Caughey, W.S. Metals of bovine heart cytochrome c oxidase (1988), Ann. N. Y. Acad. Sci., 550, 22-32.
[Sinjorgo 1987a] Sinjorgo, K.M.C.; Durak, I.; Dekker, H.L.; Edel, C.M.; Hakvoort, T.B.M.; van Gelder, B.F.; Muijsers, A.O. Bovine cytochrome c oxidases, purified from heart, skeletal muscle, liver and kidney, differ in the small subunits but show the same reaction kinetics with cytochrome c (1987), Biochim. Biophys. Acta, 893, 251-258.
[Sinjorgo 1987b] Sinjorgo, K.M.C.; Hakvoort, T.B.M.; Durak, I.; Draijer, J.W.; Post, J.K.P.; Muijsers, A.O. Human cytochrome c oxidase isoenzymes from heart and skeletal muscle: purification and properties (1987), Biochim. Biophys. Acta, 850, 144-150.
[Kadenbach 1986] Kadenbach, B.; Stroh, A.; Ungibauer, M.; Kuhn-Nentwig, L.; Buge, U.; Jarausch, J. Isozymes of cytochrome-c oxidase: characterization and isolation from different tissues (1986), Methods Enzymol., 126, 32-45.
[Casey 1986] Casey, R.P. Measurement of the H+ pumping activity of reconstituted cytochrome oxidase (1986), Methods Enzymol., 126, 13-21.
[Sone 1982] Sone, N.; Yanagita, Y. A cytochrome aa3-type terminal oxidase of a thermophilic bacterium. Purification, properties and proton pumping (1982), Biochim. Biophys. Acta, 682, 216-226.
[Merle 1982] Merle, P.; Kadenbach, B. Kinetic and structural differences between cytochrome c oxidases from beef liver and heart (1982), Eur. J. Biochem., 125, 239-244.
[Wilson 1980] Wilson, M.T.; Lalla-Maharajh, W.; Darley-Usmar, V.; Bonaventura, J.; Bonaventura, C.; Brunori, M. Structural and functional properties of cytochrome c oxidases isolated from sharks (1980), J. Biol. Chem., 255, 2722-2728.
[Rascati 1979] Rascati, R.J.; Parsons, P. Purification and characterization of cytochrome c oxidase from rat liver mitochondria (1979), J. Biol. Chem., 254, 1586-1593.
[Höchli 1978] Höchli, L.; Hackenbrock, C.R. Cytochrome c oxidase from rat liver mitochondria: purification and characterization (1978), Biochemistry, 17, 3712-3719.
[Maeshima 1978] Maeshima, M.; Asahi, T. Purification and characterization of sweet potato cytochrome c oxidase (1978), Arch. Biochem. Biophys., 187, 423-430.
[Steffens 1976] Steffens, G.; Buse, G. Studies on cytochrome c oxidase. I. Purification and characterization of bovine myocardial enzyme and identification of peptide chains in the complex (1976), Hoppe-Seyler's Z. Physiol. Chem., 357, 1125-1137.
[Henning 1995] Henning, W.; Vo, L.; Albanese, J.; Hill, B.C. High-yield purification of cytochrome aa3 and cytochrome caa3 oxidases from Bacillus subtilis plasma membranes (1995), Biochem. J., 309, 279-283.
[Schagger 1995] Schagger, H.; Noack, H.; Halangk, W.; Brandt, U.; von Jagow, G. Cytochrome-c oxidase in developing rat heart. Enzymic properties and amino-terminal sequences suggest identity of the fetal heart and the adult liver isoform (1995), Eur. J. Biochem., 230, 235-241.
[Lee 1995] Lee, J.Y.; Lee, S.J. Enzymic properties of cytochrome oxidase from bovine heart and rat tissues (1995), J. Biochem. Mol. Biol., 28, 254-260.
[Holm 1996] Holm, D.E.; Godette, G.; Bonaventura, C.; Bonaventura, J.; Boatright, M.D.; Pearce, L.L.; Peterson, J. A carbon monoxide irreducible form of cytochrome c oxidase and other unusual properties of the "monomeric" shark enzyme (1996), Comp. Biochem. Physiol. B, 114, 345-352.
[Alleyne 1999] Alleyne, T.; Joseph, J.; Lalla, A.; Sampson, V.; Adogwa, A. Cytochrome-c oxidase isolated from the brain of swayback-diseased sheep displays unusual structure and uncharacteristic kinetics (1999), Mol. Chem. Neuropathol., 34, 233-247.
[Sharpe 1998] Sharpe, M.A.; Cooper, C.E. Interaction of peroxynitrite with mitochondrial cytochrome oxidase. Catalytic production of nitric oxide and irreversible inhibition of enzyme activity (1998), J. Biol. Chem., 273, 30961-30972.
[Sheehan 2004] Sheehan, T.E.; Kumar, P.A.; Hood, D.A. Tissue-specific regulation of cytochrome c oxidase subunit expression by thyroid hormone (2004), Am. J. Physiol., 286, E968-E974.
[Jeannine Lincoln 2003] Jeannine Lincoln, A.; Donat, N.; Palmer, G.; Prochaska, L.J. Site-specific antibodies against hydrophilic domains of subunit III of bovine heart cytochrome c oxidase affect enzyme function (2003), Arch. Biochem. Biophys., 416, 81-91.
[Kako 2004] Kako, K.; Takehara, A.; Arai, H.; Onodera, T.; Takahashi, Y.; Hanagata, H.; Ogra, Y.; Takagi, H.; Kodama, H.; Suzuki, K.T.; Munekata, E.; Fukamizu, A. A selective requirement for copper-dependent activation of cytochrome c oxidase by Cox17p (2004), Biochem. Biophys. Res. Commun., 324, 1379-1385.
[Cooper 2003] Cooper, C.E.; Davies, N.A.; Psychoulis, M.; Canevari, L.; Bates, T.E.; Dobbie, M.S.; Casley, C.S.; Sharpe, M.A. Nitric oxide and peroxynitrite cause irreversible increases in the K(m) for oxygen of mitochondrial cytochrome oxidase: in vitro and in vivo studies (2003), Biochim. Biophys. Acta, 1607, 27-34.
[Dua 2004] Dua, R.; Gill, K.D. Effect of aluminium phosphide exposure on kinetic properties of cytochrome oxidase and mitochondrial energy metabolism in rat brain (2004), Biochim. Biophys. Acta, 1674, 4-11.
[Kornblatt 2003] Kornblatt, J.A.; Hill, B.C.; Marden, M.C. The influence of temperature and osmolyte on the catalytic cycle of cytochrome c oxidase (2003), Eur. J. Biochem., 270, 253-260.
[Vijayasarathy 2003] Vijayasarathy, C.; Damle, S.; Prabu, S.K.; Otto, C.M.; Avadhani, N.G. Adaptive changes in the expression of nuclear and mitochondrial encoded subunits of cytochrome c oxidase and the catalytic activity during hypoxia (2003), Eur. J. Biochem., 270, 871-879.
[Lee 2005] Lee, I.; Salomon, A.R.; Ficarro, S.; Mathes, I.; Lottspeich, F.; Grossman, L.; Hüttemann, M. cAMP-dependent tyrosine phosphorylation of subunit I inhibits cytochrome c oxidase activity (2005), J. Biol. Chem., 280, 6094-6110.
[Takahashi 2002] Takahashi, Y.; Kako, K.; Kashiwabara, S.; Takehara, A.; Inada, Y.; Arai, H.; Nakada, K.; Kodama, H.; Hayashi, J.; Baba, T.; Munekata, E. Mammalian copper chaperone Cox17p has an essential role in activation of cytochrome C oxidase and embryonic development (2002), Mol. Cell. Biol., 22, 7614-7621.
[Speers-Roesch 2005] Speers-Roesch, B.; Ballantyne, J.S. Activities of antioxidant enzymes and cytochrome c oxidase in liver of Arctic and temperate teleosts (2005), Comp. Biochem. Physiol. A, 140, 487-494.
[Francia 2007] Francia, F.; Giachini, L.; Boscherini, F.; Venturoli, G.; Capitanio, G.; Martino, P.L.; Papa, S. The inhibitory binding site(s) of Zn2+ in cytochrome c oxidase (2007), FEBS Lett., 581, 611-616.
[Seyfert 2006] Seyfert, M.; Mancini, R.A.; Hunt, M.C.; Tang, J.; Faustman, C.; Garcia, M. Color stability, reducing activity, and cytochrome c oxidase activity of five bovine muscles (2006), J. Agric. Food Chem., 54, 8919-8925.
[Campian 2007] Campian, J.L.; Gao, X.; Qian, M.; Eaton, J.W. Cytochrome C oxidase activity and oxygen tolerance (2007), J. Biol. Chem., 282, 12430-12438.
[Palacios-Callender 2007] Palacios-Callender, M.; Hollis, V.; Frakich, N.; Mateo, J.; Moncada, S. Cytochrome c oxidase maintains mitochondrial respiration during partial inhibition by nitric oxide (2007), J. Cell Sci., 120, 160-165.
[Mason 2006] Mason, M.G.; Nicholls, P.; Wilson, M.T.; Cooper, C.E. Nitric oxide inhibition of respiration involves both competitive (heme) and noncompetitive (copper) binding to cytochrome c oxidase (2006), Proc. Natl. Acad. Sci. USA, 103, 708-713.
[Victor 2007] Victor, E.G.; Zanette, F.; Aguiar, M.R.; Aguiar, C.S.; Cardoso, D.C.; Cristiano, M.P.; Streck, E.L.; Paula, M.M. Effect of ruthenium complexes on the activities of succinate dehydrogenase and cytochrome oxidase (2007), Chem. Biol. Interact., 170, 59-66.
[Hargreaves 2007] Hargreaves, I.P.; Duncan, A.J.; Wu, L.; Agrawal, A.; Land, J.M.; Heales, S.J. Inhibition of mitochondrial complex IV leads to secondary loss complex II-III activity: implications for the pathogenesis and treatment of mitochondrial encephalomyopathies (2007), Mitochondrion, 7, 284-287.
[Streck 2007] Streck, E.L.; Rezin, G.T.; Barbosa, L.M.; Assis, L.C.; Grandi, E.; Quevedo, J. Effect of antipsychotics on succinate dehydrogenase and cytochrome oxidase activities in rat brain (2007), Naunyn Schmiedebergs Arch. Pharmacol., 376, 127-133.
[Durham 2007] Durham, S.E.; Samuels, D.C.; Cree, L.M.; Chinnery, P.F. Normal levels of wild-type mitochondrial DNA maintain cytochrome c oxidase activity for two pathogenic mitochondrial DNA mutations but not for m.3243A-->G (2007), Am. J. Hum. Genet., 81, 189-195.
[Yu 2008] Yu, Q.; Nguyen, T.; Ogbi, M.; Caldwell, R.W.; Johnson, J.A. Differential loss of cytochrome-c oxidase subunits in ischemia-reperfusion injury: exacerbation of COI subunit loss by PKC-epsilon inhibition (2008), Am. J. Physiol. Heart Circ. Physiol., 294, H2637-H2645.
[Luque-Ortega 2007] Luque-Ortega, J.R.; Rivas, L. Miltefosine (hexadecylphosphocholine) inhibits cytochrome c oxidase in Leishmania donovani promastigotes (2007), Antimicrob. Agents Chemother., 51, 1327-1332.
[Vygodina 2007] Vygodina, T.V.; Konstantinov, A.A. Peroxidase activity of mitochondrial cytochrome c oxidase (2007), Biochemistry (Moscow), 72, 1056-1064.
[Pilet 2007] Pilet, E.; Nitschke, W.; Liebl, U.; Vos, M.H. Accommodation of NO in the active site of mammalian and bacterial cytochrome c oxidase aa3 (2007), Biochim. Biophys. Acta, 1767, 387-392.
[Iheagwara 2007] Iheagwara, K.N.; Thom, S.R.; Deutschman, C.S.; Levy, R.J. Myocardial cytochrome oxidase activity is decreased following carbon monoxide exposure (2007), Biochim. Biophys. Acta, 1772, 1112-1116.
[Napoli 2007] Napoli, E.; Morin, D.; Bernhardt, R.; Buckpitt, A.; Cortopassi, G. Hemin rescues adrenodoxin, heme a and cytochrome oxidase activity in frataxin-deficient oligodendroglioma cells (2007), Biochim. Biophys. Acta, 1772, 773-780.
[Murray 2007] Murray, J.; Schilling, B.; Row, R.H.; Yoo, C.B.; Gibson, B.W.; Marusich, M.F.; Capaldi, R.A. Small-scale immunopurification of cytochrome c oxidase for a high-throughput multiplexing analysis of enzyme activity and amount (2007), Biotechnol. Appl. Biochem., 48, 167-178.
[White 2007] White, K.N.; Sen, I.; Szundi, I.; Landaverry, Y.R.; Bria, L.E.; Konopelski, J.P.; Olmstead, M.M.; Einarsdottir, O. Synthesis and structural characterization of cross-linked histidine-phenol Cu(ii) complexes as cytochrome c oxidase active site models (2007), Chem. Commun. (Camb. ), 21, 3252-3254.
[Meissner 2007] Meissner, W.; Guigoni, C.; Cirilli, L.; Garret, M.; Bioulac, B.H.; Gross, C.E.; Bezard, E.; Benazzouz, A. Impact of chronic subthalamic high-frequency stimulation on metabolic basal ganglia activity: a 2-deoxyglucose uptake and cytochrome oxidase mRNA study in a macaque model of Parkinsons disease (2007), Eur. J. Neurosci., 25, 1492-1500.
[Barnett 2008] Barnett, M.; Lin, D.; Akoyev, V.; Willard, L.; Takemoto, D. Protein kinase C epsilon activates lens mitochondrial cytochrome c oxidase subunit IV during hypoxia (2008), Exp. Eye Res., 86, 226-234.
[Luques 2007] Luques, L.; Shoham, S.; Weinstock, M. Chronic brain cytochrome oxidase inhibition selectively alters hippocampal cholinergic innervation and impairs memory: prevention by ladostigil (2007), Exp. Neurol., 206, 209-219.
[Zuckerbraun 2007] Zuckerbraun, B.S.; Chin, B.Y.; Bilban, M.; dAvila, J.C.; Rao, J.; Billiar, T.R.; Otterbein, L.E. Carbon monoxide signals via inhibition of cytochrome c oxidase and generation of mitochondrial reactive oxygen species (2007), FASEB J., 21, 1099-1106.
[Fontanesi 2008] Fontanesi, F.; Jin, C.; Tzagoloff, A.; Barrientos, A. Transcriptional activators HAP/NF-Y rescue a cytochrome c oxidase defect in yeast and human cells (2008), Hum. Mol. Genet., 17, 775-788.
[Parihar 2008] Parihar, A.; Vaccaro, P.; Ghafourifar, P. Nitric oxide irreversibly inhibits cytochrome oxidase at low oxygen concentrations: evidence for inverse oxygen concentration-dependent peroxynitrite formation (2008), IUBMB Life, 60, 64-67.
[Rigby 2007] Rigby, K.; Zhang, L.; Cobine, P.A.; George, G.N.; Winge, D.R. characterization of the cytochrome c oxidase assembly factor Cox19 of Saccharomyces cerevisiae (2007), J. Biol. Chem., 282, 10233-10242.
[Li 2007] Li, Y.; DAurelio, M.; Deng, J.H.; Park, J.S.; Manfredi, G.; Hu, P.; Lu, J.; Bai, Y. An assembled complex IV maintains the stability and activity of complex I in mammalian mitochondria (2007), J. Biol. Chem., 282, 17557-17562.
[Borutaite 2007] Borutaite, V.; Brown, G.C. Mitochondrial regulation of caspase activation by cytochrome oxidase and tetramethylphenylenediamine via cytosolic cytochrome c redox state (2007), J. Biol. Chem., 282, 31124-31130.
[Samavati 2008] Samavati, L.; Lee, I.; Mathes, I.; Lottspeich, F.; Huettemann, M. Tumor necrosis factor alpha inhibits oxidative phosphorylation through tyrosine phosphorylation at subunit I of cytochrome c oxidase (2008), J. Biol. Chem., 283, 21134-21144.
[Norman 2007] Norman, J.P.; Perry, S.W.; Kasischke, K.A.; Volsky, D.J.; Gelbard, H.A. HIV-1 trans activator of transcription protein elicits mitochondrial hyperpolarization and respiratory deficit, with dysregulation of complex IV and nicotinamide adenine dinucleotide homeostasis in cortical neurons (2007), J. Immunol., 178, 869-876.
[Jekabsone 2007] Jekabsone, A.; Neher, J.J.; Borutaite, V.; Brown, G.C. Nitric oxide from neuronal nitric oxide synthase sensitises neurons to hypoxia-induced death via competitive inhibition of cytochrome oxidase (2007), J. Neurochem., 103, 346-356.
[Johnson 2008] Johnson, W.T.; Anderson, C.M. Cardiac cytochrome C oxidase activity and contents of subunits 1 and 4 are altered in offspring by low prenatal copper intake by rat dams (2008), J. Nutr., 138, 1269-1273.
[Helling 2008] Helling, S.; Vogt, S.; Rhiel, A.; Ramzan, R.; Wen, L.; Marcus, K.; Kadenbach, B. Phosphorylation and kinetics of mammalian cytochrome c oxidase (2008), Mol. Cell. Proteomics, 7, 1714-1724.
[Jones 2008] Jones, F.S.; Jing, J.; Stonehouse, A.H.; Stevens, A.; Edelman, G.M. Caffeine stimulates cytochrome oxidase expression and activity in the striatum in a sexually dimorphic manner (2008), Mol. Pharmacol., 74, 673-684.
[Katyare 2008] Katyare, S.S.; Patel, S.P.; Modi, H.R. Diabetic modulation of the temperature kinetics properties of cytochrome oxidase activity in rat brain mitochondria (2008), Neurochem. Res., 33, 422-429.
[Merkuleva 2007] Merkuleva, N.S. A periodic pattern in the distribution of cytochrome oxidase activity in the visual cortex in kittens (2007), Neurosci. Behav. Physiol., 37, 535-537.
[Jung 2007] Jung, M.E.; Agarwal, R.; Simpkins, J.W. Ethanol withdrawal posttranslationally decreases the activity of cytochrome c oxidase in an estrogen reversible manner (2007), Neurosci. Lett., 416, 160-164.
[Hayzoun 2007] Hayzoun, K.; Lalonde, R.; Mariani, J.; Strazielle, C. Regional variations of cytochrome oxidase activity in the central auditory system of Relnrl-Orl (reeler) mutant mice (2007), Neurosci. Res., 58, 378-385.
[Huettemann 2008] Huettemann, M.; Lee, I.; Kreipke, C.W.; Petrov, T. Suppression of the inducible form of nitric oxide synthase prior to traumatic brain injury improves cytochrome c oxidase activity and normalizes cellular energy levels (2008), Neuroscience, 151, 148-154.
[Racay 2008] Racay, P.; Tatarkova, Z.; Drgova, A.; Kaplan, P.; Dobrota, D. Ischemia-reperfusion induces inhibition of mitochondrial protein synthesis and cytochrome C oxidase activity in rat hippocampus (2008), Physiol. Res., 58, 127-138.
[Attallah 2007] Attallah, C.V.; Welchen, E.; Pujol, C.; Bonnard, G.; Gonzalez, D.H. Characterization of Arabidopsis thaliana genes encoding functional homologues of the yeast metal chaperone Cox19p, involved in cytochrome c oxidase biogenesis (2007), Plant Mol. Biol., 65, 343-355.
[Kaplan 2007] Kaplan, P.; Tatarkova, Z.; Racay, P.; Lehotsky, J.; Pavlikova, M.; Dobrota, D. Oxidative modifications of cardiac mitochondria and inhibition of cytochrome c oxidase activity by 4-hydroxynonenal (2007), Redox Rep., 12, 211-218.
[Ammari 2008] Ammari, M.; Lecomte, A.; Sakly, M.; Abdelmelek, H.; de-Seze, R. Exposure to GSM 900 MHz electromagnetic fields affects cerebral cytochrome c oxidase activity (2008), Toxicology, 250, 70-74.
[Calo-Mata 2009] Calo-Mata, P.; Pascoal, A.; Fernandez-No, I.; Boehme, K.; Gallardo, J.M.; Barros-Velazquez, J. Evaluation of a novel 16S rRNA/tRNAVal mitochondrial marker for the identification and phylogenetic analysis of shrimp species belonging to the superfamily Penaeoidea (2009), Anal. Biochem., 391, 127-134.
[Bernroitner 2009] Bernroitner, M.; Tangl, D.; Lucini, C.; Furtmueller, P.G.; Peschek, G.A.; Obinger, C. Cyanobacterial cytochrome c(M): probing its role as electron donor for Cu(A) of cytochrome c oxidase (2009), Biochim. Biophys. Acta, 1787, 135-143.
[Bera 2009] Bera, S.; Ray, M. The transcriptional cascade associated with creatine kinase down-regulation and mitochondrial biogenesis in mice sarcoma (2009), Cell. Mol. Biol. Lett., 14, 481-496.
[Chowanadisai 2010] Chowanadisai, W.; Bauerly, K.A.; Tchaparian, E.; Wong, A.; Cortopassi, G.A.; Rucker, R.B. Pyrroloquinoline quinone stimulates mitochondrial biogenesis through CREB phosphorylation and increased PGC-1{alpha} expression (2010), J. Biol. Chem., 285, 142-152.
[Breton 2009] Breton, S.; Stewart, D.T.; Blier, P.U. Role-reversal of gender-associated mitochondrial DNA affects mitochondrial function in Mytilus edulis (Bivalvia: Mytilidae) (2009), J. Exp. Zool. B Mol. Dev. Evol., 312, 108-117.
[Arciello 2010] Arciello, M.; Capo, C.R.; Cozzolino, M.; Ferri, A.; Nencini, M.; Carri, M.T.; Rossi, L. Inactivation of cytochrome c oxidase by mutant SOD1s in mouse motoneuronal NSC-34 cells is independent from copper availability but is because of nitric oxide (2010), J. Neurochem., 112, 183-192.
[Cannino 2009] Cannino, G.; Ferruggia, E.; Rinaldi, A.M. Proteins participating to the post-transcriptional regulation of the mitochondrial cytochrome c oxidase subunit IV via elements located in the 3UTR (2009), Mitochondrion, 9, 471-480.
[Ramzan 2010] Ramzan, R.; Staniek, K.; Kadenbach, B.; Vogt, S. Mitochondrial respiration and membrane potential are regulated by the allosteric ATP-inhibition of cytochrome c oxidase (2010), Biochim. Biophys. Acta, 1797, 1672-1680.
[Devi 2009] Devi, K.; Kothamasi, D. Pseudomonas fluorescens CHA0 can kill subterranean termite Odontotermes obesus by inhibiting cytochrome c oxidase of the termite respiratory chain (2009), FEMS Microbiol. Lett., 300, 195-200.
[Nuskova 2010] Nuskova, H.; Vrbacky, M.; Drahota, Z.; Houstek, J. Cyanide inhibition and pyruvate-induced recovery of cytochrome c oxidase (2010), J. Bioenerg. Biomembr., 42, 395-403.
[Vaz 2010] Vaz, A.R.; Delgado-Esteban, M.; Brito, M.A.; Bolanos, J.P.; Brites, D.; Almeida, A. Bilirubin selectively inhibits cytochrome c oxidase activity and induces apoptosis in immature cortical neurons: assessment of the protective effects of glycoursodeoxycholic acid (2010), J. Neurochem., 112, 56-65.
[Wishkerman 2011] Wishkerman, A.; Greiner, S.; Ghyczy, M.; Boros, M.; Rausch, T.; Lenhart, K.; Keppler, F. Enhanced formation of methane in plant cell cultures by inhibition of cytochrome c oxidase (2011), Plant Cell Environ., 34, 457-464.
[Leavesley 2010] Leavesley, H.B.; Li, L.; Mukhopadhyay, S.; Borowitz, J.L.; Isom, G.E. Nitrite-mediated antagonism of cyanide inhibition of cytochrome c oxidase in dopamine neurons (2010), Toxicol. Sci., 115, 569-576.
[Ren 2010] Ren, J.C.; Rebrin, I.; Klichko, V.; Orr, W.C.; Sohal, R.S. Cytochrome c oxidase loses catalytic activity and structural integrity during the aging process in Drosophila melanogaster (2010), Biochem. Biophys. Res. Commun., 401, 64-68.
[Unitt 2010] Unitt, D.; Hollis, V.; Palacios-Callender, M.; Frakich, N.; Moncada, S. Inactivation of nitric oxide by cytochrome c oxidase under steady-state oxygen conditions (2010), Biochim. Biophys. Acta, 1797, 371-377.
[Kim 2012] Kim, Y.C.; Hummer, G. Proton-pumping mechanism of cytochrome c oxidase: a kinetic master-equation approach (2012), Biochim. Biophys. Acta, 1817, 526-536.
[Luo 2017] Luo, F.; Shinzawa-Itoh, K.; Hagimoto, K.; Shimada, A.; Shimada, S.; Yamashita, E.; Yoshikawa, S.; Tsukihara, T. Structure of bovine cytochrome c oxidase crystallized at a neutral pH using a fluorinated detergent (2017), Acta Crystallogr. Sect. F, 73, 416-422 .
[Kovarova 2016] Kovarova, N.; Pecina, P.; Nuskova, H.; Vrbacky, M.; Zeviani, M.; Mracek, T.; Viscomi, C.; Houstek, J. Tissue- and species-specific differences in cytochrome c oxidase assembly induced by SURF1 defects (2016), Biochim. Biophys. Acta, 1862, 705-715 .
[Ramzan 2017] Ramzan, R.; Schaper, A.K.; Weber, P.; Rhiel, A.; Siddiq, M.S.; Vogt, S. Mitochondrial cytochrome c oxidase is inhibited by ATP only at very high ATP/ADP ratios (2017), Biol. Chem., 398, 737-750 .
[Tarasenko 2017] Tarasenko, T.N.; Pacheco, S.E.; Koenig, M.K.; Gomez-Rodriguez, J.; Kapnick, S.M.; Diaz, F.; Zerfas, P.M.; Barca, E.; Sudderth, J.; DeBerardinis, R.J.; Covian, R.; Balaban, R.S.; DiMauro, S.; McGuire, P.J. Cytochrome c oxidase activity is a metabolic checkpoint that regulates cell fate decisions during T cell activation and differentiation (2017), Cell Metab., 25, 1254-1268 .
[Radin 2015] Radin, I.; Mansilla, N.; Roedel, G.; Steinebrunner, I. The Arabidopsis COX11 homolog is essential for cytochrome c oxidase activity (2015), Front. Plant Sci., 6, 1091 .
[Petrosillo 2013] Petrosillo, G.; De Benedictis, V.; Ruggiero, F.M.; Paradies, G. Decline in cytochrome c oxidase activity in rat-brain mitochondria with aging. Role of peroxidized cardiolipin and beneficial effect of melatonin (2013), J. Bioenerg. Biomembr., 45, 431-440 .
[Zsengeller 2016] Zsengeller, Z.K.; Rosen, S. The use of cytochrome c oxidase enzyme activity and immunohistochemistry in defining mitochondrial injury in kidney disease (2016), J. Histochem. Cytochem., 64, 546-555 .
[Osuda 2016] Osuda, Y.; Shinzawa-Itoh, K.; Tani, K.; Maeda, S.; Yoshikawa, S.; Tsukihara, T.; Gerle, C. Two-dimensional crystallization of monomeric bovine cytochrome c oxidase with bound cytochrome c in reconstituted lipid membranes (2016), Microscopy, 65, 263-267 .
[Zuo 2013] Zuo, X.; Dong, D.; Sun, M.; Xie, H.; Kang, Y.J. Homocysteine restricts copper availability leading to suppression of cytochrome C oxidase activity in phenylephrine-treated cardiomyocytes (2013), PLoS ONE, 8, e67549 .
[Bjoerck 2017] Bjoerck, M.; Zhou, S.; Rydstroem Lundin, C.; Ott, M.; Aedelroth, P.; Brzezinski, P. Reaction of S. cerevisiae mitochondria with ligands Kinetics of CO and O2 binding to flavohemoglobin and cytochrome c oxidase (2017), Biochim. Biophys. Acta, 1858, 182-188 .
[Kaur 2019] Kaur, H.; Singh, P. Rationally designed molecules for resurgence of cyanide mitigated cytochrome c oxidase activity (2019), Bioorg. Chem., 82, 229-240 .
[Kalpage 2019] Kalpage, H.A.; Vaishnav, A.; Liu, J.; Varughese, A.; Wan, J.; Turner, A.A.; Ji, Q.; Zurek, M.P.; Kapralov, A.A.; Kagan, V.E.; Brunzelle, J.S.; Recanati, M.A.; Grossman, L.I.; Sanderson, T.H.; Lee, I.; Salomon, A.R.; Edwards, B.F.P.; Huettemann, M. Serine-47 phosphorylation of cytochrome c in the mammalian brain regulates cytochrome c oxidase and caspase-3 activity (2019), FASEB J., 33, 13503-13514 .
[Gaviraghi 2019] Gaviraghi, A.; Correa Soares, J.; Mignaco, J.; Fontes, C.; Oliveira, M. Mitochondrial glycerol phosphate oxidation is modulated by adenylates through allosteric regulation of cytochrome c oxidase activity in mosquito flight muscle (2019), Insect Biochem. Mol. Biol., 114, 103226 .
[Shinzawa-Itoh 2019] Shinzawa-Itoh, K.; Sugimura, T.; Misaki, T.; Tadehara, Y.; Yamamoto, S.; Hanada, M.; Yano, N.; Nakagawa, T.; Uene, S.; Yamada, T.; Aoyama, H.; Yamashita, E.; Tsukihara, T.; Yoshikawa, S.; Muramoto, K. Monomeric structure of an active form of bovine cytochrome c oxidase (2019), Proc. Natl. Acad. Sci. USA, 116, 19945-19951 .
[Schaefer 2018] Schaefer, J.; Dawitz, H.; Ott, M.; Aedelroth, P.; Brzezinski, P. Regulation of cytochrome c oxidase activity by modulation of the catalytic site (2018), Sci. Rep., 8, 11397 .